MNXR162671: Sink for Decenoyl Coenzyme A

Reaction: Decenoyl Coenzyme A (MNXM1092628) [side 1] = Decenoyl Coenzyme A (MNXM1092628) [side 2]
Mass and charge balanced. Transport between compartments.
Compounds:
- Decenoyl Coenzyme A (MNXM1092628; biggM:c101coa)

The same reaction in each source database:
- BiGG SK_c101coa_c (Sink for Decenoyl Coenzyme A): Decenoyl Coenzyme A [model boundary] = Decenoyl Coenzyme A [cytosol]
